Regulon: NrtR regulon
Species: Chitinophaga pinensis DSM 2588
Database: RegPrecise 3
Biological process: NAD biosynthesis
Effector: Adenosine diphosphate ribose
Regulator family: NrtR
Regulator locus tag: Cpin_0602
Regulog: NrtR - Sphingobacteria
Regulator type: Transcription factor
Regulation mode: repressor
Size: 2 genes in 1 operons
Method: comparative genomics reconstruction; positions are relative to the first gene's start codon

Regulated operons:
Operon PF00293-nadV
  Sites: TTTGTGTAAAAATTACGGAAA at -83 (score 6.6); TTTGTGTAACAAATACACAAA at -31 (score 6.6)
  PF00293 (Cpin_0606): NUDIX hydrolase
  nadV (Cpin_0607): Nicotinamide phosphoribosyltransferase (EC 2.4.2.12)
